Pathway: pyridoxal 5'-phosphate salvage
Organism: Acinetobacter baumannii (strain SDF)

Class: Cofactor metabolism

Sub-pathway: pyridoxal 5'-phosphate from pyridoxamine 5'-phosphate
Step 1 of 1: Pyridoxine/pyridoxamine 5'-phosphate oxidase, gene pdxH (ABSDF3447), UniProt B0VNC8, EC 1.4.3.5
  pyridoxamine 5'-phosphate + O2 + H2O = pyridoxal 5'-phosphate + H2O2 + NH4(+) [RHEA:15817]
  pyridoxine 5'-phosphate + O2 = pyridoxal 5'-phosphate + H2O2 [RHEA:15149]
  Cofactors: FMN
  Evidence for the pathway: by sequence model

Sub-pathway: pyridoxal 5'-phosphate from pyridoxine 5'-phosphate
Step 1 of 1: Pyridoxine/pyridoxamine 5'-phosphate oxidase, gene pdxH (ABSDF3447), UniProt B0VNC8, EC 1.4.3.5
  pyridoxamine 5'-phosphate + O2 + H2O = pyridoxal 5'-phosphate + H2O2 + NH4(+) [RHEA:15817]
  pyridoxine 5'-phosphate + O2 = pyridoxal 5'-phosphate + H2O2 [RHEA:15149]
  Cofactors: FMN
  Evidence for the pathway: by sequence model
